ALT1 (SGD:S000004079)
GO-CAM causal activity model. Organism: Saccharomyces cerevisiae S288C.

Annotated activities:
- ALT1 has L-alanine:2-oxoglutarate transaminase activity [mutant phenotype: PMID 19396236]
- ALT1 acts in alanine biosynthetic process [mutant phenotype: PMID 19396236]
- ALT1 acts in L-alanine catabolic process [mutant phenotype: PMID 19396236]
Other statements:
- ALT1 (located in mitochondrion) [direct assay: PMID 11502169]